RHEA:39279: dodecanoate(out) + ATP + H2O = dodecanoate(in) + ADP + phosphate + H(+)

Left side:
- dodecanoate (outside): CHEBI:18262; formula C12H23O2, charge -1; SMILES CCCCCCCCCCCC(=O)[O-]
- ATP [ATP(4−)]: CHEBI:30616; formula C10H12N5O13P3, charge -4; SMILES Nc1ncnc2c1ncn2[C@@H]1O[C@H](COP(=O)([O-])OP(=O)([O-])OP(=O)([O-])[O-])[C@@H](O)[C@H]1O
- H2O [water]: CHEBI:15377; formula H2O, charge 0; SMILES O
Right side:
- dodecanoate (inside): CHEBI:18262; formula C12H23O2, charge -1; SMILES CCCCCCCCCCCC(=O)[O-]
- ADP [ADP(3−)]: CHEBI:456216; formula C10H12N5O10P2, charge -3; SMILES Nc1ncnc2c1ncn2[C@@H]1O[C@H](COP(=O)([O-])OP(=O)([O-])[O-])[C@@H](O)[C@H]1O
- phosphate [hydrogenphosphate]: CHEBI:43474; formula HO4P, charge -2; SMILES O=P([O-])([O-])O
- H(+) [hydron]: CHEBI:15378; formula H, charge 1; SMILES [H+]
Reaction SMILES (left to right): CCCCCCCCCCCC(=O)[O-].NC1=NC=NC2=C1N=CN2[C@@H]1O[C@H](COP(=O)([O-])OP(=O)([O-])OP(=O)([O-])[O-])[C@@H](O)[C@H]1O.[H]O[H]>>CCCCCCCCCCCC(=O)[O-].NC1=NC=NC2=C1N=CN2[C@@H]1O[C@H](COP(=O)([O-])OP(=O)([O-])[O-])[C@@H](O)[C@H]1O.O=P([O-])([O-])O.[H+]
Status: approved, transport across a membrane, chemically balanced.
Specific form of: a fatty acid(out) + ATP + H2O = a fatty acid(in) + ADP + phosphate + H(+) (RHEA:44544)

Literature: PMID:10471110
